Pathway: gluconeogenesis
Organism: Parasynechococcus marenigrum (strain WH8102)

Class: Carbohydrate biosynthesis

Member: Glucose-6-phosphate isomerase, gene pgi (SYNW1256), UniProt Q7U6T0, EC 5.3.1.9
  alpha-D-glucose 6-phosphate = beta-D-fructose 6-phosphate [RHEA:11816]
  Location: Cytoplasm
  Function: Catalyzes the reversible isomerization of glucose-6-phosphate to fructose-6-phosphate.
  Evidence for the pathway: by sequence model
Member: Triosephosphate isomerase, gene tpiA (SYNW0823), UniProt Q7U804, EC 5.3.1.1
  D-glyceraldehyde 3-phosphate = dihydroxyacetone phosphate [RHEA:18585]
  Location: Cytoplasm
  Function: Involved in the gluconeogenesis. Catalyzes stereospecifically the conversion of dihydroxyacetone phosphate (DHAP) to D-glyceraldehyde-3-phosphate (G3P).
  Evidence for the pathway: by sequence model
